A pathway curated in 1 organisms.

Members:
- Epothilone C/D epoxidase (EC 1.14.15.-), 1 protein: epothilone C + 2 reduced [2Fe-2S]-[ferredoxin] + O2 + 2 H(+) = epothilone A + 2 oxidized [2Fe-2S]-[ferredoxin] + H2O; epothilone D + 2 reduced [2Fe-2S]-[ferredoxin] + O2 + 2 H(+) = epothilone B + 2 oxidized [2Fe-2S]-[ferredoxin] + H2O

Pathway: epothilone biosynthesis (secondary metabolite biosynthesis).
